# Levorphanol
KEGG drug group DG01341

Class:
- Neuropsychiatric agent
- DG01564  Opioid receptor agonist
- DG01563  mu-Opioid receptor agonist
- Analgesic
- DG01984  Opioid analgesics

Members:
- D08123  Levorphanol (INN)
- D00841  Levorphanol tartrate (USP)  <US>
